MNXR207178: reaction in the MetaNetX namespace

Reaction: Oxidized thioredoxin + NADPH = Reduced thioredoxin + NADP(+)
Not balanced or not checked.
Compounds:
- Oxidized thioredoxin (MNXM1564114; vmhM:trdox), C6H8N2O2S2*4, charge 0, SMILES [*]N[C@@H](CSSC[C@H](N[*])C([*])=O)C([*])=O
- NADPH (MNXM738702; chebi:57783), C21H26N7O17P3, charge -4, SMILES NC(=O)C1=CN([C@@H]2O[C@H](COP(=O)([O-])OP(=O)([O-])OC[C@H]3O[C@@H](N4C=NC5=C4N=CN=C5N)[C@H](OP(=O)([O-])[O-])[C@@H]3O)[C@@H](O)[C@H]2O)C=CC1
- Reduced thioredoxin (MNXM1564115; vmhM:trdrd), C10H14N4O4S2*4, charge 0, SMILES [*]N[C@@H](CS)C(=O)N[C@@H]([*])C(=O)N[C@@H]([*])C(=O)N[C@@H](CS)C([*])=O
- NADP(+) (MNXM5; chebi:58349), C21H25N7O17P3, charge -3, SMILES NC(=O)C1=CC=C[N+]([C@@H]2O[C@H](COP(=O)([O-])OP(=O)([O-])OC[C@H]3O[C@@H](N4C=NC5=C4N=CN=C5N)[C@H](OP(=O)([O-])[O-])[C@@H]3O)[C@@H](O)[C@H]2O)=C1

The same reaction in each source database:
- VMH TRDR: h + Nicotinamide adenine dinucleotide phosphate - reduced + Oxidized thioredoxin => Nicotinamide adenine dinucleotide phosphate + Reduced thioredoxin
- VMH TRDRm: h + Nicotinamide adenine dinucleotide phosphate - reduced + Oxidized thioredoxin => Nicotinamide adenine dinucleotide phosphate + Reduced thioredoxin
- VMH TRDRr: Nicotinamide adenine dinucleotide phosphate - reduced + h + Oxidized thioredoxin => Nicotinamide adenine dinucleotide phosphate + Reduced thioredoxin
- VMH r1433: Nicotinamide adenine dinucleotide phosphate + Reduced thioredoxin => h + Nicotinamide adenine dinucleotide phosphate - reduced + Oxidized thioredoxin
